Reaction: 3 Malonyl-CoA + Phenylacetyl-CoA <-> Unknown + 4 Coenzyme A + 3 CO2 (SABIO-RK)

Medicago sativa: naringenin-chalcone synthase (EC 2.3.1.74), CHS2 (P30074). Source: Expanding the biosynthetic repertoire of plant type III polyketide synthases by altering starter molecule specificity (PMID 11959984).
  - Phenylacetyl-CoA + Malonyl-CoA => Coenzyme A + Unknown + CO2; recombinant; pH 7, 25 °C; kcat 0.03617 s^-1, kcat/Km(Phenylacetyl-CoA) 7092 M^-1 s^-1, concentration(Malonyl-CoA) 0.0005 M, Km(Phenylacetyl-CoA) 5.1e-06 M, concentration(Phenylacetyl-CoA) 5e-07 to 0.00018 M
  - Phenylacetyl-CoA + Malonyl-CoA => Unknown + CO2 + Coenzyme A
  - Phenylacetyl-CoA + Malonyl-CoA => Coenzyme A + Unknown + CO2
Ruta graveolens: acridone synthase (EC 2.3.1.159), ACS2 (Q9FSC0). Source: Expanding the biosynthetic repertoire of plant type III polyketide synthases by altering starter molecule specificity (PMID 11959984).
  - Phenylacetyl-CoA + Malonyl-CoA => Coenzyme A + CO2 + Unknown; recombinant; pH 7, 25 °C; concentration(Malonyl-CoA) 0.0005 M, kcat 0.009833 s^-1, Km(Phenylacetyl-CoA) 4.9e-06 M, kcat/Km(Phenylacetyl-CoA) 2010 M^-1 s^-1, concentration(Phenylacetyl-CoA) 5e-07 to 0.00018 M